MNXR156618: EX M01989

Reaction: Glycodeoxycholic Acid (MNXM1108523) [side 1] = Glycodeoxycholic Acid (MNXM1108523) [side 2]
Mass and charge balanced. Transport between compartments.

The same reaction in each source database:
- BiGG EX_M01989_e (EX M01989): Glycodeoxycholic Acid [model boundary] = Glycodeoxycholic Acid [extracellular]
- BiGG HMR_9189 (HMR 9189): Glycodeoxycholic Acid [extracellular] = Glycodeoxycholic Acid [cytosol]
